secretion protein MttC (mttC, PA2866)

Organism: Pseudomonas aeruginosa PAO1
Location: Cytoplasmic
General function: secretion
Specific function: lipase binding, endodeoxyribonuclease activity, producing 5'-phosphomonoesters